benzylparaben
Rattus norvegicus, Comparative Toxicogenomics Database, MeSH C057775

Benzylparaben binds to protein:
- Afp (PMID 23013281)

Benzylparaben results in decreased activity of protein:
- Faah (PMID 27659731)

Benzylparaben results in increased expression of mRNA:
- Ppara (PMID 31472229)
